NDC80 (Homo sapiens): relations recorded in Comparative Toxicogenomics Database
This database curates links between chemicals and genes. Its gene-to-gene pairs are inferred by rule, often only because both genes are linked to the same chemical, so the cited papers may not show a direct effect.

NDC80 has its expression controlled by FGF2 [PMID 37664457]; INS [PMID 28628672]; NOG [PMID 27188386].
NDC80 is affected by (-)-epigallocatechin 3-gallate [PMID 22079256]; 17beta-estradiol [PMID 16474171, 18310284, 19167446, 20106945, 31614463, 32145629]; 2,2',4,4'-Tetrabromodiphenyl ether [PMID 31173147]; 2,3,7,8-tetrachlorodibenzodioxine [PMID 21570461, 22574217, 34747641]; 2-methylcholine [PMID 21179406]; 2-palmitoylglycerol [PMID 37199045]; 3-isobutyl-1-methyl-7H-xanthine [PMID 28628672]; 3-methylcholanthrene [PMID 22579512]; 4,4'-sulfonyldiphenol [PMID 28628672]; Arsenic [PMID 25304211]; Arsenic Trioxide [PMID 20458559]; Benzo[k]fluoranthene [PMID 22579512]; Copper [PMID 20971185]; Dasatinib [PMID 20579391]; Enterolactone [PMID 19167446]; Indeno[1,2,3-cd]pyrene [PMID 22579512]; N-Nitrosopyrrolidine [PMID 32234424]; N-methyl-4-phenylpyridinium [PMID 24810058]; Resveratrol [PMID 15767336, 19167446]; S-(1,2-dichlorovinyl)-L-cysteine [PMID 35811015]; acrylamide [PMID 32763439]; aflatoxin B1 [PMID 20106945, 27153756]; aflatoxin M1 [PMID 30928695]; all-trans-retinoic acid [PMID 18230668, 33167477]; azathioprine [PMID 22623647].
NDC80 is affected by benzo[a]pyrene [PMID 20064835, 22316170, 22579512]; benzo[a]pyrene diol epoxide I [PMID 20018196, 20382639]; bis(2-chloroethyl) sulfide [PMID 25102026]; bisphenol A [PMID 15223131, 16474171, 25181051, 26982218, 27685785, 29275510 and 1 more]; cadmium atom [PMID 21120746]; caffeine [PMID 35688186]; calcitriol [PMID 21592394]; chrysene [PMID 22579512]; cisplatin [PMID 21858171, 27594783]; copper(II) oxide [PMID 22077320]; copper(II) sulfate [PMID 19549813]; coumestrol [PMID 19167446]; cyclosporin A [PMID 20106945, 21632981, 25562108]; cytarabine [PMID 19194470]; deoxynivalenol [PMID 31863870]; dexamethasone [PMID 28628672]; diallyl trisulfide [PMID 34995734]; dibenz[a,h]anthracene [PMID 22579512]; dicrotophos [PMID 28302478]; disodium selenite [PMID 24383545]; dorsomorphin [PMID 27188386]; doxorubicin [PMID 30031762]; fluvastatin [PMID 16996129]; folic acid [PMID 24657277]; fulvestrant [PMID 19016759].
NDC80 is affected by genistein [PMID 16474171]; hydrogen peroxide [PMID 23410634]; indometacin [PMID 28628672]; ivermectin [PMID 32959892]; leflunomide [PMID 28988120]; lipopolysaccharide [PMID 35811015]; lucanthone [PMID 21148553]; menadione [PMID 23410634]; methotrexate [PMID 24657277]; methyl methanesulfonate [PMID 23649840]; methylparaben [PMID 31745603]; naphthalene [PMID 22579512]; nickel atom [PMID 25583101]; palbociclib [PMID 22869556]; paracetamol [PMID 29067470, 33387578]; perfluorononanoic acid [PMID 32588087]; perfluorooctanoic acid [PMID 36326898]; phenanthrene [PMID 22579512]; phytoestrogen [PMID 18310284]; piroxicam [PMID 21858171]; polychlorobiphenyl [PMID 16474171]; potassium chromate [PMID 22079256]; progesterone [PMID 18070364]; propanal [PMID 26079696]; quercetin [PMID 20596804, 21632981].
NDC80 is affected by sirolimus [PMID 19016759]; sodium arsenite [PMID 29301061]; sunitinib [PMID 31533062]; tert-butyl hydroperoxide [PMID 23410634]; testosterone [PMID 21592394]; tetraphene [PMID 22579512]; trichostatin A [PMID 26272509, 27188386]; troglitazone [PMID 19140230]; valproic acid [PMID 19101580, 23179753, 25979313, 27188386, 28001369, 29154799]; zoledronic acid [PMID 16996129].